A pathway curated in 2 organisms.

Sub-pathway: catechol from benzene
Step 1 of 2:
- Benzene 1,2-dioxygenase system ferredoxin subunit, 2 proteins
- Benzene 1,2-dioxygenase subunit alpha (EC 1.14.12.3, 1.14.12.11), 2 proteins: benzene + NADH + O2 + H(+) = cis-1,2-dihydrobenzene-1,2-diol + NAD(+); toluene + NADH + O2 + H(+) = (1S,2R)-3-methylcyclohexa-3,5-diene-1,2-diol + NAD(+)
- Benzene 1,2-dioxygenase subunit beta (EC 1.14.12.3, 1.14.12.11), 2 proteins: benzene + NADH + O2 + H(+) = cis-1,2-dihydrobenzene-1,2-diol + NAD(+); toluene + NADH + O2 + H(+) = (1S,2R)-3-methylcyclohexa-3,5-diene-1,2-diol + NAD(+)
- Benzene 1,2-dioxygenase system ferredoxin--NAD(+) reductase subunit (EC 1.18.1.3), 1 protein: 2 reduced [2Fe-2S]-[ferredoxin] + NAD(+) + H(+) = 2 oxidized [2Fe-2S]-[ferredoxin] + NADH
- Benzene 1,2-dioxygenase subunit alpha (EC 1.14.12.3), 1 protein: benzene + NADH + O2 + H(+) = cis-1,2-dihydrobenzene-1,2-diol + NAD(+)
- Benzene 1,2-dioxygenase subunit beta (EC 1.14.12.3), 1 protein: benzene + NADH + O2 + H(+) = cis-1,2-dihydrobenzene-1,2-diol + NAD(+)
- Benzene 1,2-dioxygenase system ferredoxin--NAD(+) reductase component (EC 1.18.1.3), 1 protein: 2 reduced [2Fe-2S]-[ferredoxin] + NAD(+) + H(+) = 2 oxidized [2Fe-2S]-[ferredoxin] + NADH
Step 2 of 2:
- Cis-1,2-dihydrobenzene-1,2-diol dehydrogenase (EC 1.3.1.19), 1 protein: cis-1,2-dihydrobenzene-1,2-diol + NAD(+) = catechol + NADH + H(+)

Pathway: benzene degradation (aromatic compound metabolism).
